A KEGG ortholog group

Pathways
Bacterial invasion of epithelial cells (map05100)
Salmonella infection (map05132)

Networks
Salmonella (nt06181)
NLR signaling (nt06521)
Salmonella SopE/E2 to NOD-NFKB signaling pathway (N01112)
Salmonella SopE to Inflammasome signaling pathway (N01127)
Salmonella SopE to RAC signaling pathway (N01128)
Salmonella SopE/E2 to RhoA signaling pathway (N01131)
Salmonella SopE/E2 to RhoG signaling pathway (N01132)
Salmonella SopB to ANXA2-S100A10-regulated actin cytoskeleton (N01305)

Name of this ortholog: guanine nucleotide exchange factor SopE
KEGG ortholog K13741
Symbol: sopE

References
Mirold S et al. Isolation of a temperate bacteriophage encoding the type III effector protein SopE from an epidemic Salmonella typhimurium strain. Proc Natl Acad Sci U S A 96:9845-50 (1999) doi:10.1073/pnas.96.17.9452
Stender S et al. Identification of SopE2 from Salmonella typhimurium, a conserved guanine nucleotide exchange factor for Cdc42 of the host cell. Mol Microbiol 36:1206-21 (2000) doi:10.1046/j.1365-2958.2000.01933.x
Huang FC et al. Cooperative interactions between flagellin and SopE2 in the epithelial interleukin-8 response to Salmonella enterica serovar typhimurium infection. Infect Immun 72:5052-62 (2004) doi:10.1128/IAI.72.9.5052-5062.2004
